alkal1 (ZFIN:ZDB-GENE-110411-243)
Organism: Danio rerio
Type: Gene Ontology causal activity model

Annotated activities:
- alkal1 acts causally upstream of or within iridophore differentiation [PMID 29317532]